Category: GPCR;Olf
Organism: Homo sapiens
Source: Almen2009, classes

Members (331):
- OR10A2, OR10A3, OR10A6, OR10A7, OR10AD1, OR10AG1, OR10C1, OR10G2, OR10G3, OR10G6, OR10G7, OR10H1, OR10H2, OR10H3, OR10H4, OR10H5, OR10J1, OR10J3, OR10J4, OR10K1, OR10K2, OR10Q1, OR10R2, OR10T2, OR10V1, OR10X1, OR10Z1, OR11A1, OR11G2, OR11H1, OR11H12, OR11H2, OR11H4, OR11H6, OR11H7, OR11L1, OR12D2, OR12D3, OR13A1, OR13C2, OR13C3, OR13C4, OR13C5, OR13C8, OR13C9, OR13D1, OR13F1, OR13G1, OR13H1, OR13J1
- OR14A2, OR14C36, OR14I1, OR14J1, OR1A1, OR1A2, OR1B1, OR1C1, OR1D2, OR1E1, OR1E3, OR1F1, OR1F12P, OR1I1, OR1J1, OR1J4, OR1K1, OR1L1, OR1L3, OR1L4, OR1L6, OR1L8, OR1M1, OR1N2, OR1P1, OR1Q1, OR1S1, OR1S2, OR2A1, OR2A12, OR2A2, OR2A25, OR2A4, OR2A5, OR2A7, OR2AE1, OR2AG1, OR2AG2, OR2AK2, OR2AP1, OR2AT4, OR2B11, OR2B2, OR2B6, OR2C1, OR2D2, OR2D3, OR2F1, OR2F2, OR2G6
- OR2H1, OR2H2, OR2J1, OR2J2, OR2J3, OR2L13, OR2L2, OR2L3, OR2L5, OR2L8, OR2M2, OR2M3, OR2M4, OR2M5, OR2M7, OR2S2, OR2T1, OR2T10, OR2T11, OR2T12, OR2T2, OR2T27, OR2T29, OR2T3, OR2T33, OR2T4, OR2T5, OR2T6, OR2T8, OR2V1, OR2V2, OR2W1, OR2W3, OR2W5P, OR2Y1, OR2Z1, OR3A2, OR3A3, OR3A4P, OR4A16, OR4A5, OR4B1, OR4C11, OR4C16, OR4C45, OR4C46, OR4C6, OR4D1, OR4D10, OR4D11
- OR4D2, OR4D5, OR4D6, OR4D9, OR4E1, OR4E2, OR4F17, OR4F21, OR4F3, OR4F4, OR4F5, OR4F6, OR4K1, OR4K13, OR4K14, OR4K15, OR4K2, OR4K5, OR4L1, OR4M1, OR4M2, OR4N2, OR4N4, OR4N5, OR4Q2, OR4Q3, OR4S1, OR4S2, OR4X1, OR4X2, OR51A2, OR51A4, OR51A7, OR51B2, OR51B4, OR51B5, OR51B6, OR51D1, OR51F1, OR51F2, OR51G1, OR51G2, OR51I1, OR51I2, OR51J1, OR51L1, OR51Q1, OR51S1, OR51V1, OR52A1
- OR52A4P, OR52A5, OR52B2, OR52B4, OR52B6, OR52D1, OR52E1, OR52E2, OR52E4, OR52E8, OR52H1, OR52I1, OR52I2, OR52J3, OR52K1, OR52L1, OR52M1, OR52N1, OR52N2, OR52N4, OR52N5, OR52Z1P, OR56A1, OR56A3, OR56B1, OR56B4, OR5A1, OR5A2, OR5AC1, OR5AL1, OR5AN1, OR5AR1, OR5AS1, OR5AU1, OR5B12, OR5B17, OR5B2, OR5B21, OR5B3, OR5D13, OR5D14, OR5D16, OR5F1, OR5G3, OR5H1, OR5H15, OR5H2, OR5H6, OR5I1, OR5J2
- OR5K2, OR5K3, OR5K4, OR5L1, OR5L2, OR5M1, OR5M10, OR5M11, OR5M8, OR5M9, OR5P2, OR5P3, OR5T1, OR5T2, OR5T3, OR5V1, OR5W2, OR6A2, OR6B1, OR6C1, OR6C2, OR6C3, OR6C6, OR6C65, OR6C70, OR6C74, OR6C75, OR6C76, OR6F1, OR6J1, OR6K2, OR6K3, OR6K6, OR6M1, OR6N1, OR6N2, OR6P1, OR6Q1, OR6S1, OR6T1, OR6X1, OR6Y1, OR7A10, OR7A17, OR7A5, OR7C1, OR7D2, OR7D4, OR7E24, OR7G3
- OR8A1, OR8B12, OR8B3, OR8B4, OR8D1, OR8D2, OR8D4, OR8G1, OR8G2P, OR8G3, OR8H1, OR8H2, OR8H3, OR8I2, OR8J1, OR8J2, OR8J3, OR8K1, OR8K3, OR8S1, OR8U3, OR8U8, OR8U9, OR9A2, OR9A4, OR9G1, OR9G4, OR9G9, OR9I1, OR9K2, OR9Q1